Curated chemical-gene interactions, Comparative Toxicogenomics Database
Organism: Mus musculus

The compound results in increased expression of mRNA:
- Acox1, Ppara, Scd1, Srebf1 (PMID 29704577)

The compound results in decreased expression of protein:
- Gpt (PMID 29704577)

Interactions in context:
- [the compound co-treated with Dietary Fats] results in increased expression of ACOX1 mRNA (PMID 29704577)
- the compound promotes the reaction [Dietary Fats results in decreased activity of CAT protein] (PMID 29704577)
- [Dietary Fats co-treated with the compound] results in increased expression of GPT protein (PMID 29704577)
- Dietary Fats promotes the reaction [the compound results in increased expression of PPARA mRNA] (PMID 29704577)
- the compound promotes the reaction [Dietary Fats results in increased expression of PPARA mRNA] (PMID 29704577)
- Dietary Fats promotes the reaction [the compound results in increased expression of SCD mRNA] (PMID 29704577)
- the compound promotes the reaction [Dietary Fats results in increased expression of SCD mRNA] (PMID 29704577)
- [the compound co-treated with Dietary Fats] results in increased expression of SREBF1 mRNA (PMID 29704577)

Effects on cell and tissue processes:
- [Dietary Fats co-treated with the compound] results in increased cellular response to DNA damage stimulus, in Liver (PMID 29704577)
- [the compound co-treated with Dietary Fats] results in decreased cholesterol biosynthetic process, in Liver (PMID 29704577)
- the compound results in decreased cholesterol biosynthetic process, in Plasma (PMID 29704577)
- [the compound co-treated with Dietary Fats] results in decreased glutathione transferase activity, in Liver (PMID 29704577)
- [Dietary Fats co-treated with the compound] results in increased lipid catabolic process, in Liver (PMID 29704577)
- the compound promotes the reaction [Dietary Fats results in increased lipid droplet formation], in Liver, Hepatocytes (PMID 29704577)
- [Dietary Fats co-treated with the compound] results in increased protein oxidation, in Liver (PMID 29704577)
- the compound promotes the reaction [Dietary Fats results in decreased superoxide dismutase activity], in Liver (PMID 29704577)
- the compound promotes the reaction [Dietary Fats results in increased triglyceride biosynthetic process], in Plasma (PMID 29704577)
- the compound promotes the reaction [Dietary Fats results in increased triglyceride biosynthetic process], in Liver (PMID 29704577)

Compound: testosterone 17 beta-cypionate (MeSH C016131)
